N-acetylalanine
Mus musculus, Comparative Toxicogenomics Database, MeSH C010530

Effects on cell and tissue processes:
- [Arsenic affects amino acid metabolic process] which results in increased abundance of N-acetylalanine analog, in Serum (PMID 37888683)
- [Doxorubicin affects amino acid metabolic process] which results in increased abundance of N-acetylalanine, in Heart (PMID 36100043)
- GW 4064 inhibits the reaction [[Arsenic affects amino acid metabolic process] which results in increased abundance of N-acetylalanine analog], in Serum (PMID 37888683)
